Methomyl
Homo sapiens, Comparative Toxicogenomics Database, MeSH D008724

Methomyl results in decreased expression of protein:
- HSP90B1, HSPA1A, HSPA8 (PMID 16271832)

Methomyl results in decreased activity of protein:
- ACHE (PMID 19371631)

Methomyl results in increased activity of protein:
- CYP19A1 (PMID 11884232)

Methomyl results in increased expression of protein:
- HSPA5 (PMID 16271832)

Interactions in context:
- methamidophos promotes the reaction [Methomyl results in decreased activity of ACHE protein] (PMID 19371631)
- Methomyl promotes the reaction [methamidophos results in decreased activity of ACHE protein] (PMID 19371631)
- Methomyl inhibits the reaction [Estradiol results in increased activity of ESR1 protein] (PMID 9126867)
- Methomyl inhibits the reaction [Progesterone results in increased activity of PGR protein] (PMID 9126867)

Effects on cell and tissue processes:
- [sodium arsenite affects carboxylic acid metabolic process] which results in increased abundance of Methomyl, in Hep G2 Cells (PMID 38734222)
